Organism: Homo sapiens

Complexes listed under this subunit:
1. [this subunit] x2 [PDB; PDB:7sa9, PDB:8vrs]

Subunit: MUC16